# PLXNC1
Type: protein
Organism: Homo sapiens
Identifier: O60486
Protein name: Plexin-C1

Curated causal relations that act on it:
- SEMA7A (Semaphorin-7A) up-regulates PLXNC1 by binding.
  Evidence (PMID 10520995; Homo sapiens): Plexin-c1 is a receptor for the gpi-anchored semaphorin sema7a. The cytoplasmic domain of plexins associates with a tyrosine kinase activity. Plexins may also act as ligands mediating repulsion in epithelial cells in vitro.
- MARCHF9 (E3 ubiquitin-protein ligase MARCHF9) destabilizes PLXNC1 by ubiquitination.
  Evidence (PMID 19457934; Homo sapiens, B-lymphocyte cell line): MARCH9, a member of the RING-CH family of transmembrane E3 ubiquitin ligases, down-regulates CD4, major histocompatibility complex-I (MHC), and ICAM-1 in lymphoid cells. To identify novel MARCH9 substrates, we used high throughput flow cytometry and quantitative mass spectrometry by stable isotope labeling by amino acids in cell culture (SILAC) to determine the differential expression of plasma membrane proteins in a MARCH9-expressing B cell line. This combined approach identified 13 potential new MARCH9 targets.